A biochemical reaction

Equation
UDP-glucose + Vitexin <=> Vitexin 2''-O-beta-D-glucoside + UDP

Compounds
- UDP (C00015, C9H14N2O12P2)
- UDP-glucose (C00029, C15H24N2O17P2)
- Vitexin (C01460, C21H20O10)
- Vitexin 2''-O-beta-D-glucoside (C04024, C27H30O15)

Substrate-product pairs
- UDP / UDP-glucose (RC00005)
- Vitexin / Vitexin 2''-O-beta-D-glucoside (RC00049)

Pathways
- Flavone and flavonol biosynthesis (map00944)

The reaction described above: UDPglucose:vitexin 2''-O-beta-D-glucosyltransferase
KEGG reaction R03565

Enzymes
- vitexin beta-glucosyltransferase (EC 2.4.1.105)

Comment
- vitexin beta-glucosyltransferase

Cross-references
- RHEA: 21959
